Organism: Homo sapiens
EC: 1.13.11.-
General function: Involved in metal ion binding
Specific function: Converts arachidonic acid to 12R- hydroperoxyeicosatetraenoic acid (12R-HPETE)
Domains: PLAT (PF01477), Lipoxygenase (PF00305)

Pathways
Acetaminophen  Action Pathway (SMP00710); Acetylsalicylic Acid Action Pathway (SMP00083); Antipyrine Action Pathway (SMP00692); Antrafenine Action Pathway (SMP00693); Arachidonic Acid Metabolism (SMP00075); Bromfenac Action Pathway (SMP00102); Carprofen Action Pathway (SMP00694); Celecoxib Action Pathway (SMP00096); Diclofenac Action Pathway (SMP00093); Diflunisal Action Pathway (SMP00289); Etodolac Action Pathway (SMP00084); Etoricoxib Action Pathway (SMP00695); Fenoprofen Action Pathway (SMP00696); Flurbiprofen Action Pathway (SMP00697); Ibuprofen Action Pathway (SMP00086); Indomethacin Action Pathway (SMP00104); Ketoprofen Action Pathway (SMP00085); Ketorolac Action Pathway (SMP00098); Leukotriene C4 Synthesis Deficiency (SMP00353); Lornoxicam Action Pathway (SMP00700); Lumiracoxib Action Pathway (SMP00699); Magnesium salicylate Action Pathway (SMP00698); Mefenamic Acid Action Pathway (SMP00109); Meloxicam Action Pathway (SMP00106); Nabumetone Action Pathway (SMP00114); Naproxen Action Pathway (SMP00120); Nepafenac Action Pathway (SMP00702); Oxaprozin Action Pathway (SMP00113); Phenylbutazone Action Pathway (SMP00701); Piroxicam Action Pathway (SMP00077); Rofecoxib Action Pathway (SMP00087); Salicylate-sodium Action Pathway (SMP00708); Salicylic Acid Action Pathway (SMP00709); Salsalate Action Pathway (SMP00707); Sulindac Action Pathway (SMP00094); Suprofen Action Pathway (SMP00101); Tenoxicam Action Pathway (SMP00706); Tiaprofenic Acid Action Pathway (SMP00705); Tolmetin Action Pathway (SMP00704); Trisalicylate-choline Action Pathway (SMP00703); Valdecoxib Action Pathway (SMP00116)

Associated metabolites
Arachidonic acid; 12(R)-HPETE; Fe2+; Eicosatetraenoic acid

Gene Ontology
Function: lipoxygenase activity; oxidoreductase activity, acting on single donors with incorporation of molecular oxygen, incorporation of two atoms of oxygen; ion binding; iron ion binding; oxidoreductase activity, acting on single donors with incorporation of molecular oxygen; cation binding; oxidoreductase activity; metal ion binding; binding; catalytic activity; transition metal ion binding
Process: organic acid metabolic process; metabolic process; cellular metabolic process; oxidation reduction; oxoacid metabolic process; carboxylic acid metabolic process; monocarboxylic acid metabolic process; fatty acid metabolic process; leukotriene metabolic process; icosanoid metabolic process; unsaturated fatty acid metabolic process

References
PMID 15489334, PMID 11350124, PMID 9618483, PMID 9837935, PMID 11773004

Protein: Arachidonate 12-lipoxygenase, 12R-type (gene ALOX12B, UniProt O75342, HMDBP03129, locus 17p13.1); also called 12R-LOX, 12R-lipoxygenase, Epidermis-type lipoxygenase 12